Pathway: hydrogen sulfide biosynthesis
Organism: Shewanella sp. (strain ANA-3)

Class: Sulfur metabolism

Sub-pathway: sulfite from sulfate
Step 1 of 3: Sulfate adenylyltransferase subunit 2, gene cysD (Shewana3_0863), UniProt A0KTI2, EC 2.7.7.4
  sulfate + ATP + H(+) = adenosine 5'-phosphosulfate + diphosphate [RHEA:18133]
  Evidence for the pathway: by sequence model
Step 2 of 3: Adenylyl-sulfate kinase, gene cysC (Shewana3_0866), UniProt A0KTI5, EC 2.7.1.25
  adenosine 5'-phosphosulfate + ATP = 3'-phosphoadenylyl sulfate + ADP + H(+) [RHEA:24152]
  Evidence for the pathway: by sequence model

Sub-pathway: hydrogen sulfide from sulfite (NADPH route)
Step 1 of 1: Sulfite reductase [NADPH] hemoprotein beta-component, gene cysI (Shewana3_0856), UniProt A0KTH5, EC 1.8.1.2
  hydrogen sulfide + 3 NADP(+) + 3 H2O = sulfite + 3 NADPH + 4 H(+) [RHEA:13801]
  Cofactors: siroheme, [4Fe-4S] cluster
  Function: Component of the sulfite reductase complex that catalyzes the 6-electron reduction of sulfite to sulfide. This is one of several activities required for the biosynthesis of L-cysteine from sulfate.
  Evidence for the pathway: by sequence model
Step 1 of 1: Sulfite reductase [NADPH] flavoprotein alpha-component, gene cysJ (Shewana3_0855), UniProt A0KTH4, EC 1.8.1.2
  hydrogen sulfide + 3 NADP(+) + 3 H2O = sulfite + 3 NADPH + 4 H(+) [RHEA:13801]
  Cofactors: FAD, FMN
  Evidence for the pathway: by sequence model
